Selenium Metabolism (MetaCyc pathway class)

ModelSEED biochemistry holds 17 reactions in this class.

Broader classes: Other Amino Acid Biosynthesis; Detoxification; Inorganic Nutrient Metabolism; Amino Acid Biosynthesis; Degradation/Utilization/Assimilation

Pathways whose reactions all fall in this class (5):
- selenate reduction (6 reactions)
- seleno-amino acid biosynthesis (plants) (3 reactions)
- seleno-amino acid detoxification and volatilization I (2 reactions)
- seleno-amino acid detoxification and volatilization II (6 reactions)
- seleno-amino acid detoxification and volatilization III (1 reactions)